Text mining of the figure suggests these Homo sapiens genes: CDK2, FER, PDK2, PBK, EGFR, SIK2, IRS4, FOXK2, TRIM37, MYLK, PIK3R2, PTEN, MYL2, MTOR

Caption: Examples of protein phosphorylation and their roles in ovarian cancer. (A) Phosphorylation of MLK3 by CDK1/2 on Ser548/Ser770 reduces or increases MLK3 activity, which influence the activation of SEK1-JNK pathway, thereby regulating the cell cycle of OC cells. (B) RCP stabilizes the integrin β1 and induces the phosphorylation of FAK-EGFR, leading to the OC invasion and EMT. (C) Adipocytes induces the phosphorylation of SIK2, which then phosphorylates MYLK and activates its downstream effector MYL2, ultimately promoting the motility and metastasis of OC cells. (D) FER-mediated phosphorylation of IRS4 enhances recruitment of PIK3R2/p85β and then activates PI3K-AKT signaling pathway, eventually resulting in cell proliferation and tumorigenesis. (E) Estrogen diminishes PTEN expression via the estrogen receptor 1 (ESR1) in OC cells and enhances the phosphorylation of PTEN by PKC, thereby promoting cell proliferation and migration via PI3K/AKT/mTOR signaling pathway. (F) PDK2-induced FOXK2 phosphorylation sustains glycolysis through a positive feedback manner in OC. (G) PBK interacts with TRIM37 to induce its phosphorylation and nuclear translocation, leading to the activation of NF-κB signaling and ultimately conferring drug resistance
Paper: Regulation of ovarian cancer by protein post-translational modifications. Qiugang Zhu, et al. Front Oncol. 2024;14(NA). PMC11638062, F3
Pathway figure: Examples of protein phosphorylation and their roles in ovarian cancer
